Stoml3 (MGI:MGI:2388072)
GO-CAM causal activity model. Organism: Mus musculus.

Annotated activities:
- Stoml3 acts causally upstream of or within signal transduction [PMID 12122055]
- Stoml3 has protein binding; input Adcy3 [PMID 12122055]
- Stoml3 has protein binding; input Cav1 [PMID 12122055]
Other statements:
- Stoml3 (located in cilium (part of neuron)) [PMID 21646512]
- Stoml3 (located in membrane raft) [PMID 12122055]